MNXR195599: Trithionate Reductase

Reaction: thiosulfate (MNXM1094289) [side 1] + MK-8 (MNXM1370053) [side 2] + H(+) (MNXM1) [side 1] + sulfite (MNXM726339) [side 1] = Menaquinol 8 (MNXM1368769) [side 2] + trithionate (MNXM1871) [side 1]
Mass and charge balanced. Transport between compartments.
Compounds:
- thiosulfate (MNXM1094289; chebi:33542), HO3S2, charge -1, SMILES [H]SS(=O)(=O)[O-]
- MK-8 (MNXM1370053; chebi:205208), C51H72O2, charge 0, SMILES CC(C)=CCCC(C)=CCCC(C)=CCCC(C)=CCCC(C)=CCCC(C)=CCCC(C)=CCCC(C)=CCC1=C(C)C(=O)C2=C(C=CC=C2)C1=O
- H(+) (MNXM1; mnx:PROTON), H, charge 1, SMILES [H+]
- sulfite (MNXM726339; chebi:17359), O3S, charge -2, SMILES O=S([O-])[O-]
- Menaquinol 8 (MNXM1368769; biggM:mql8), C51H74O2, charge 0, SMILES CC(C)=CCCC(C)=CCCC(C)=CCCC(C)=CCCC(C)=CCCC(C)=CCCC(C)=CCCC(C)=CCC1=C(O)C2=C(C=CC=C2)C(O)=C1C
- trithionate (MNXM1871; chebi:15987), O6S3, charge -2, SMILES O=S(=O)([O-])SS(=O)(=O)[O-]

The same reaction in each source database:
- BiGG TTONR1pp (Trithionate Reductase): 4 H+ [cytosol] + Menaquinone 8 [cytosol] + Sulfite [periplasm] + Thiosulfate [periplasm] = Menaquinol 8 [cytosol] + Trithionate [periplasm]
